A biosynthetic gene cluster
Organism: Streptomyces lavendulae (NCBI taxon 1914)
Biosynthetic class: PKS
Locus: LC330869.1, positions 1-55095
Annotation: completeness unknown, quality questionable.

Genes, in cluster order
- BBA84052.1: hypothetical protein
- BBA84053.1: transposase. predicted role: other
- BBA84054.1: transposase. predicted role: other
- BBA84055.1: SAM-dependent methyltransferase. predicted role: biosynthetic, additional; domains PCMT
- BBA84056.1: hypothetical protein
- BBA84057.1: hypothetical protein
- BBA84058.1: hypothetical protein
- BBA84059.1: lipoprotein
- BBA84060.1: phosphopantetheinyl transferase. predicted role: biosynthetic, additional; domain order ACPS
- BBA84061.1: type II thioesterase. predicted role: biosynthetic, additional; domain order Thioesterase
- BBA84062.1: cytochrome p450. predicted role: biosynthetic, additional; domains p450
- BBA84063.1: amine oxidase. predicted role: biosynthetic, additional; domains DAO
- BBA84064.1: NAD-dependent oxidoreductase. predicted role: biosynthetic, additional
- BBA84065.1: DUF4440 domain-containing protein
- BBA84066.1: FAD-binding monooxygenase. predicted role: biosynthetic, additional
- lavC (BBA84067.1): type I polyketide synthase. predicted role: biosynthetic; domain order PKS_Docking_Nterm - PKS_KS(Modular-KS) - PKS_AT - PKS_KR - PKS_PP - TD
- lavB (BBA84068.1): type I polyketide synthase. predicted role: biosynthetic; domain order PKS_Docking_Nterm - PKS_KS(Modular-KS) - PKS_AT - PKS_KR - PKS_PP - PKS_Docking_Cterm
- BBA84069.1: aminotransferase. predicted role: biosynthetic, additional; domain order Aminotran_3
- lavA (BBA84070.1): type I polyketide synthase. predicted role: biosynthetic; domain order PKS_KS(Hybrid-KS) - ACP - PKS_KS(Modular-KS) - PKS_AT - PKS_DH - PKS_KR - ACP - PKS_KS(Modular-KS) - PKS_AT - PKS_DH - PKS_KR - ACP - PKS_KS(Modular-KS) - PKS_AT - PKS_DH - PKS_KR - ACP
- BBA84071.1: nuclear transport factor 2-family protein. predicted role: biosynthetic, additional; domains PF07366
- BBA84072.1: SARP-family transcriptional regulator. predicted role: regulatory
- BBA84073.1: XRE-family transcriptional regulator
- BBA84074.1: hypothetical protein
- BBA84075.1: membrane protein
- BBA84076.1: hypothetical protein
- BBA84077.1: pyridine nucleotide-disulfide oxidoreductase. predicted role: biosynthetic, additional
- BBA84078.1: hypothetical protein
- BBA84079.1: GCN5 family acetyltransferase. predicted role: biosynthetic, additional
- BBA84080.1: UDP-glucose 4-epimerase. predicted role: biosynthetic, additional; domains RmlD_sub_bind
- BBA84081.1: dehydrogenase. predicted role: biosynthetic, additional
- BBA84082.1: ATPase

References: PMID 29255990, doi:10.1007/s10295-017-1997-x

This cluster makes lavendiol (MIBiG BGC0001649).

Compounds
- lavendiol: C13H20O3, 224.1400 Da; SMILES OCC[C@H](O)C(C(/C=C/C=C/C=C/C)=O)C; structure evidence: NMR [doi:10.1007/s10295-017-1997-x]; Mass spectrometry [doi:10.1007/s10295-017-1997-x]; database ids npatlas:NPA028327